Glucosinolates (cpd27167) in ModelSEED biochemistry

formula C7H11NO9RS2, charge -1; SMILES */C(=N/OS(=O)(=O)[O-])S[C@@H]1O[C@H](CO)[C@@H](O)[C@H](O)[C@H]1O

Synonyms: Aliphatic-glucosinolates; a (Z)-glucosinolate; a glucosinolate; an aliphatic glucosinolate; an omega-(methylsulfanyl)-N-sulfo-alkylhydroximate S-glucoside; an omega-(methylthio)-N-sulfo-alkylhydroximate S-glucoside

MetaCyc Aliphatic-glucosinolates, Glucosinolates; ChEBI 183098

Formed in:
- 3-phosphoadenylylsulfate + Aliphatic-desulfoglucosinolates <=> Adenosine 3-5-bisphosphate + H+ + Glucosinolates (rxn46212)
Consumed in:
- H2O + Glucosinolates <=> H+ + alpha-D-Glucose + THIOHYDROXIMATE-O-SULFATES (rxn24643, EC 3.2.1.147)
- H2O + Glucosinolates <=> D-Glucose + H+ + THIOHYDROXIMATE-O-SULFATES (rxn41797, EC 3.2.1.147)
- H2O + Glucosinolates <=> D-Glucose + H+ + No-Alkenyl-Thiohydroximate-O-Sulfates (rxn56680)